Organism: Mus musculus
Source: UbiBrowser, known E3 ligase substrates

Substrates (1):
- Fancd2 (Fanconi anemia, complementation group D2): PMID 22199232

E3 family: RING
E3 ubiquitin ligase: Fancl (Fanconi anemia, complementation group L)
